# thioesterase (Acyl-CoA thioesterase 2, tesB, UniProt P0AGG2)

Organism: Escherichia coli K-12
EC: 3.1.2.-
Copies in the complex: 4

## Reactions catalysed
(2E)-Octadecenoyl-CoA + Water => Coenzyme A + Hydrogen Ion + Elaidic acid

## Function
Involved in acyl-CoA hydrolase activity. Can hydrolyze a broad range of acyl-CoA thioesters. Its physiological function is not known.